Methyl Parathion
Galleria mellonella, Comparative Toxicogenomics Database, MeSH D008743

Methyl Parathion results in decreased activity of protein:
- ACHE, GPT (PMID 15889724)
